Synthesis and degradation of ketone bodies in Pseudomonas putida
Subsystem of Nogales2020 - Genome-scale metabolic network of Pseudomonas putida (iJN1462) (BioModels BIOMD0000001093), a genome-scale metabolic model of Pseudomonas putida. It holds 4 reactions and 8 genes.
The model assigns no subsystems; reactions are grouped by the KEGG pathway of their KEGG reaction, so a group may be only a fragment of its pathway.

1. 3-HYDROXYBUTYRATE-DEHYDROGENASE-RXN, EC 1.1.1.30
   (R)-3-Hydroxybutanoate + Nicotinamide adenine dinucleotide <=> Acetoacetate + H+ + Nicotinamide adenine dinucleotide - reduced  (cytosol)
   Genes: hbdH

2. 3-oxoacid CoA-transferase (Succinyl-CoA: acetoacetate), EC 2.8.3.5
   Acetoacetate + Succinyl-CoA => Acetoacetyl-CoA + Succinate  (cytosol)
   Genes: atoA and atoB

3. 3-ketoacyl-CoA thiolase, EC 2.3.1.9
   Acetoacetyl-CoA + Coenzyme A => 2 Acetyl-CoA  (cytosol)
   Genes: pcaF-II or PP_2215

4. Acetyl-CoA C-acetyltransferase, EC 2.3.1.9
   2 Acetyl-CoA <=> Acetoacetyl-CoA + Coenzyme A  (cytosol)
   Genes: fadA or yqeF or bktB

Genes: pcaF-II, PP_2215, atoA, atoB, fadA, yqeF, bktB, hbdH